Complex: CCNK-CDK13 complex
Species: Homo sapiens
Database: CORUM
Synonyms: CycK-CDK13 complex
Functions: regulation of DNA-templated transcription; symbiont entry into host cell
Disease: The HIV-1-negative factor (Nef) protein interacts with the CycK-CDK13 complex to antagonize SERINC5 for optimal viral infectivity. When the kinase activity of CycK-CDK13 complex is inhibited, HIV-Nef became unable to downregulate SERINC5 which restricts infectivity of HIV. Thus, interfering with CDK13 could be a strategy to attenuate viral replication and spread.(PMID:34380030)
Cell line: HEK293 cells
Purification: anti tag coimmunoprecipitation
Reference: PMID 22012619

Subunits (2):
- CDK13 (cyclin dependent kinase 13): Cyclin-dependent kinase 13
- CCNK (cyclin K): Cyclin-K
